tebuconazole
Eisenia fetida, Comparative Toxicogenomics Database, MeSH C087114

Effects on cell and tissue processes:
- tebuconazole affects adenine metabolic process, in Body Regions (PMID 32151865)
- [tebuconazole affects adenine metabolic process] which results in increased abundance of Adenine, in Body Regions (PMID 32151865)
- tebuconazole affects adenosine metabolic process, in Body Regions (PMID 32151865)
- [tebuconazole affects adenosine metabolic process] which results in decreased abundance of Adenosine Monophosphate, in Body Regions (PMID 32151865)
- tebuconazole affects creatinine metabolic process, in Body Regions (PMID 32151865)
- [tebuconazole affects creatinine metabolic process] which results in decreased abundance of Creatinine, in Body Regions (PMID 32151865)
- tebuconazole affects nicotinamide metabolic process, in Body Regions (PMID 32151865)
- [tebuconazole affects nicotinamide metabolic process] which results in increased abundance of Niacin, in Body Regions (PMID 32151865)
- tebuconazole affects nicotinate metabolic process, in Body Regions (PMID 32151865)
- tebuconazole affects pyridine metabolic process, in Body Regions (PMID 32151865)
- [tebuconazole affects pyridine metabolic process] which results in decreased abundance of pyridine, in Body Regions (PMID 32151865)
- tebuconazole affects superoxide dismutase activity, in Body Regions (PMID 32151865)
